Regulon: NrdR regulon
Species: Clostridium scindens ATCC 35704
Database: RegPrecise 3
Biological process: Deoxyribonucleotide biosynthesis
Effector: Deoxyribonucleotides
Regulator family: NrdR
Regulator locus tag: CLOSCI_01651
Regulog: NrdR - Clostridia-3
Regulator type: Transcription factor
Regulation mode: repressor
Size: 6 genes in 3 operons
Method: comparative genomics reconstruction; positions are relative to the first gene's start codon

Regulated operons:
- nrdD2-COG0492. Sites: TAACAATATATTGTGC at -160 (score 4.8); GCACAATATATTGTTA at -129 (score 4.8); ACACAATAAGTGGTAT at -96 (score 4.4). Genes: nrdD2 (CLOSCI_01639): Oxygen-sensitive ribonucleoside-triphosphate reductase (EC 1.17.4.2); COG0492 (CLOSCI_01638): thioredoxin reductase.
- nrdD-nrdG. Sites: AAAGTAAATATTGTAT at -135 (score 4.4); GTGCTAGATATTGTAT at -67 (score 4.6); AACCAACATTTAGTGG at -35 (score 4.1). Genes: nrdD (CLOSCI_01031): Ribonucleotide reductase of class III (anaerobic), large subunit (EC 1.17.4.2); nrdG (CLOSCI_01030): anaerobic ribonucleoside-triphosphate reductase activating protein.
- nrdE-nrdF. Sites: CAACAATATATTGTGG at -64 (score 5.1); AATCAATAAATTGTAT at -33 (score 4.4). Genes: nrdE (CLOSCI_02889): Ribonucleotide reductase of class Ib (aerobic), alpha subunit (EC 1.17.4.1); nrdF (CLOSCI_02888): Ribonucleotide reductase of class Ib (aerobic), beta subunit (EC 1.17.4.1).
